New insight into neurological degeneration: Inflammatory cytokines and blood–brain barrier
New insight into neurological degeneration: Inflammatory cytokines and blood–brain barrier. Jie Yang, et al. Front Mol Neurosci. 2022;15:1013933. PMC9637688, F2

Disruption of BBB recruits the immune cells and cytokines into CNS. In healthy status, the integrity of BBB protects the CNS from toxins, pathogens, inflammatory cytokines, and immune cell infiltration. However, during inflammation, neutrophils and T cells from outside of CNS are recruited into CNS through transcytosis or paracellular pathway, which secrete pro-inflammatory cytokines and chemokines to further disrupt the integrity of BBB and deteriorate the CNS disease or injuries. Moreover, ACs and microglia are further activated by the cytokines, chemokines, and immune cells outside of CNS, which integrated with inflammatory factors outside of CNS will eventually lead to neurodegeneration and may induce cognitive impairment.
